RHEA:87995: trans-resveratrol + ATP + H2O = 5,4'-dihydroxy-trans-stilbene 3-O-phosphate + AMP + phosphate + 2 H(+)

Left side:
- trans-resveratrol: CHEBI:45713; formula C14H12O3, charge 0; SMILES Oc1ccc(/C=C/c2cc(O)cc(O)c2)cc1
- ATP [ATP(4−)]: CHEBI:30616; formula C10H12N5O13P3, charge -4; SMILES Nc1ncnc2c1ncn2[C@@H]1O[C@H](COP(=O)([O-])OP(=O)([O-])OP(=O)([O-])[O-])[C@@H](O)[C@H]1O
- H2O [water]: CHEBI:15377; formula H2O, charge 0; SMILES O
Right side:
- 5,4'-dihydroxy-trans-stilbene 3-O-phosphate [5,4'-dihydroxy-trans-stilbene 3-O-phosphate(2−)]: CHEBI:747527; formula C14H11O6P, charge -2
- AMP [adenosine 5'-monophosphate(2−)]: CHEBI:456215; formula C10H12N5O7P, charge -2; SMILES Nc1ncnc2c1ncn2[C@@H]1O[C@H](COP(=O)([O-])[O-])[C@@H](O)[C@H]1O
- phosphate [hydrogenphosphate]: CHEBI:43474; formula HO4P, charge -2; SMILES O=P([O-])([O-])O
- 2 x H(+) [hydron]: CHEBI:15378; formula H, charge 1; SMILES [H+]
Status: approved, chemically balanced.
Comment: Published in: Hsu, C., Tsai, H.Y., Chen, S.D., Chang, C.F. and Su, N.W. Molecular insights into a promiscuous dikinase catalyzing monophosphorylation of structurally diverse natural polyphenols. ACS Catalysis 15 (2025) 13179–13191. DOI:10.1021/acscatal.5c03147
